L-arginine biosynthesis in Azotobacter vinelandii (strain DJ / ATCC BAA-1303)

Class: Amino-acid biosynthesis

Sub-pathway: L-arginine from L-ornithine and carbamoyl phosphate
Step 2 of 3: Argininosuccinate synthase, gene argG (Avin_14080), UniProt C1DQV2, EC 6.3.4.5
  L-citrulline + L-aspartate + ATP = 2-(N(omega)-L-arginino)succinate + AMP + diphosphate + H(+) [RHEA:10932]
  Location: Cytoplasm
  Evidence for the pathway: by sequence model
Step 3 of 3: Argininosuccinate lyase, gene argH (Avin_47620), UniProt C1DJ48, EC 4.3.2.1
  2-(N(omega)-L-arginino)succinate = fumarate + L-arginine [RHEA:24020]
  Location: Cytoplasm
  Evidence for the pathway: by sequence model

Sub-pathway: N(2)-acetyl-L-ornithine from L-glutamate
Step 1 of 4: Amino-acid acetyltransferase, gene argA (Avin_04920), UniProt C1DJG1, EC 2.3.1.1
  L-glutamate + acetyl-CoA = N-acetyl-L-glutamate + CoA + H(+) [RHEA:24292]
  Location: Cytoplasm
  Evidence for the pathway: by sequence model
Step 2 of 4: Acetylglutamate kinase, gene argB (Avin_02900), UniProt C1DI53, EC 2.7.2.8
  N-acetyl-L-glutamate + ATP = N-acetyl-L-glutamyl 5-phosphate + ADP [RHEA:14629]
  Location: Cytoplasm
  Function: Catalyzes the ATP-dependent phosphorylation of N-acetyl-L-glutamate.
  Evidence for the pathway: by sequence model
Step 3 of 4: N-acetyl-gamma-glutamyl-phosphate reductase, gene argC (Avin_46040), UniProt C1DHY0, EC 1.2.1.38
  N-acetyl-L-glutamate 5-semialdehyde + phosphate + NADP(+) = N-acetyl-L-glutamyl 5-phosphate + NADPH + H(+) [RHEA:21588]
  Location: Cytoplasm
  Evidence for the pathway: by sequence model
